MNXR172561: reaction in the MetaNetX namespace

Reaction: Cysteine sulfinic acid (MNXM1100005) = O2 (MNXM735438) + cysteine (MNXM738067)
Not balanced or not checked.
Compounds:
- Cysteine sulfinic acid (MNXM1100005; sabiorkM:30596)
- O2 (MNXM735438; chebi:15379), O2, charge 0, SMILES O=O
- cysteine (MNXM738067; chebi:15356), C3H7NO2S, charge 0, SMILES NC(CS)C(=O)O
EC numbers: 1.13.11

The same reaction in each source database:
- SABIO-RK 14729: O2 + Cysteine = Cysteine sulfinic acid
